Pathway figure: Estrogens, estrogen-like compounds, and endocrine disruptors in adipocytes
Paper: Roles of estrogens, estrogen-like compounds, and endocrine disruptors in adipocytes. Fernando Lizcano. Front Endocrinol (Lausanne). 2022;13:921504. PMC9533025, F4
Possible Homo sapiens genes, matched automatically to the figure's text: IGFBP2, GDF15, FGF21, BMP8B, NRG4, IL6, IGF1
Possible Mus musculus genes, matched automatically to the figure's text: Il1, Igfbp2, Gdf15, Fgf21, Ad, Bmp8b, Nrg4, Il6

Caption: Estradiol availability affects the regulation of enzymes involved in glycolysis in the cytoplasm and in the tricarboxylic acid cycle (TCA) in mitochondria. Estrogens increase the activity of some glycolysis enzymes listed in the figure (hexokinase, phosphofructokinase, enolase, pyruvate kinase). E2 improves the glycolytic–pyruvate–acetyl-CoA pathway to generate the electrons necessary for oxidative phosphorylation and thus the generation of ATP to maintain the use of glucose as a primary source of fuel.
